MNXR101917: N-Benzoylglycine amidohydrolase

Reaction: N-benzoylglycine (MNXM1577) + H2O (WATER) = benzoate (MNXM217) + glycine (MNXM29)
Mass and charge balanced.
Compounds:
- N-benzoylglycine (MNXM1577; chebi:606565), C9H8NO3, charge -1, SMILES O=C([O-])CNC(=O)C1=CC=CC=C1
- H2O (WATER; mnx:WATER), H2O, charge 0, SMILES [H]O[H]
- benzoate (MNXM217; chebi:16150), C7H5O2, charge -1, SMILES O=C([O-])C1=CC=CC=C1
- glycine (MNXM29; chebi:57305), C2H5NO2, charge 0, SMILES [NH3+]CC(=O)[O-]
EC numbers: 3.5.1.32 (hippurate hydrolase)

The same reaction in each source database:
- BiGG NBAH (N-Benzoylglycine amidohydrolase): Glycine + Benzoate = H2O H2O + N-Benzoylglycine
- KEGG R01424 (N-benzoylglycine amidohydrolase): Hippurate + H2O <=> Benzoate + Glycine
- MetaCyc HIPPURATE-HYDROLASE-RXN: H2O + hippurate => glycine + benzoate
- Rhea 10424: N-benzoylglycine + H2O = benzoate + glycine
- ModelSEED rxn01037 (N-Benzoylglycine amidohydrolase; Benzoylglycine amidohydrolase; Hippuricase; N-benzoylamino-acid amidohydrolase; R01424; hippurate hydrolase): H2O + Hippurate = Glycine + Benzoate
